# BLASING_4H-LIGHT_DN

Organism: Arabidopsis thaliana
Source: PlantGSEA

Repressed-4h-light (Table S 6 PubmedID:16299223)

The diurnal cycle strongly influences many plant metabolic and physiological processes. Arabidopsis thaliana rosettes were harvested six times during 12-h-light/12-h-dark treatments to investigate changes in gene expression using atH1 arrays. Diagnostic gene sets were identified from published or in-house expression profiles of the response to light, sugar, nitrogen, and water deficit in seedlings and 4 h of darkness or illumination at ambient or compensation point [CO2]. Many sugar-responsive genes showed large diurnal expression changes, whose timing matched that of the diurnal changes of sugars. A set of circadian-regulated genes also showed large diurnal changes in expression. Comparison of published results from a free-running cycle with the diurnal changes in Columbia-0 (Col-0) and the starchless phosphoglucomutase (pgm) mutant indicated that sugars modify the expression of up to half of the clock-regulated genes. Principle component analysis identified genes that make large contributions to diurnal changes and confirmed that sugar and circadian regulation are the major inputs in Col-0 but that sugars dominate the response in pgm. Most of the changes in pgm are triggered by low sugar levels during the night rather than high levels in the light, highlighting the importance of responses to low sugar in diurnal gene regulation. We identified a set of candiDate regulatory genes that show robust responses to alterations in sugar levels and change markedly during the diurnal cycle.

Genes (202):
ABCB19, ACA4, AGP7, ASN2, AT1G10020, AT1G15670, AT1G16170, AT1G16850, AT1G21830, AT1G25230, AT1G27300, AT1G29450, AT1G29460, AT1G29500, AT1G30250, AT1G33680, AT1G52190, AT1G61690, AT1G68110, AT1G71410, AT1G80130, AT1G80280, AT2G01100, AT2G14900, AT2G15830,
AT2G20210, AT2G28400, AT2G35880, AT2G44130, AT2G47440, AT3G01490, AT3G05640, AT3G06210, AT3G06590, AT3G07010, AT3G07350, AT3G12710, AT3G16800, AT3G16850, AT3G17100, AT3G19850, AT3G50900, AT3G54510, AT3G55580, AT3G57800, AT4G01330, AT4G10910, AT4G14930, AT4G15430, AT4G15660,
AT4G15680, AT4G23870, AT4G25260, AT4G28140, AT4G33960, AT4G34770, AT4G37550, AT4G39140, AT4G39675, AT5G02580, AT5G02760, AT5G03230, AT5G05710, AT5G05750, AT5G06980, AT5G12050, AT5G13100, AT5G18030, AT5G18650, AT5G28300, AT5G28400, AT5G39130, AT5G39160, AT5G39520, AT5G40540,
AT5G42680, AT5G44250, AT5G44260, AT5G48900, AT5G49100, AT5G50335, AT5G56100, AT5G56140, AT5G60680, AT5G60840, AT5G62280, AT5G66590, ATPMEPCRB, AUX1, BEE3, BEH1, BEH2, BIM1, BR6OX2, BSK5, BSK6, BT2, BXL2, BZIP61, CAX1,
CCA1, CDF2, CIPK3, CLC-B, COL2, COR413IM1, CPD, CSLC04, CYP79B3, CYS2, DGR2, DRT100, EBF2, EIL1, EMB3135, ENODL8, ERD10, ERF53, ERS1, ERS2, ESE3, EXPA16, FLA9, FLS2, GAI,
GASA6, GATA4, GER2, GH3.3, GolS2, GRF11, GRH1, HAT1, HB-2, HB16, HB6, HFR1, HMT-1, HSFA6A, HSFC1, IAA29, IQD11, IQD18, KCS12, LBD38, LHY, LNG1, LSH10, LSH6, LTP2,
MAN2, MGL, MYBC1, NAC6, NUDT16, OBP4, P1R3, PAR1, PIL2, PIL6, PIP2E, PIRL5, PKS2, PKS4, PMR6, PTI1-4, PUB19, PYL7, QSOX1, RAB18, RABA1f, RFI2, RVE1, RVE8, SAG21,
SAUR19, SAUR22, SAUR23, SAUR27, SBH2, SHY2, SIK1, SIS, sks5, ST2A, ST2B, TMAC2, TRM3, TTL3, TTL4, TUB1, TUB6, UGT72E1, UGT76E12, UNE15, UPM1, WES1, WRKY28, XTH19, XTH25,
XTH4, XTH8

Authors: Liming Lai and Xijin Ge
Collection: Literature
